A KEGG ortholog group

Pathways:
  Inflammatory mediator regulation of TRP channels (map04750)

Diseases:
  Focal nonepidermolytic palmoplantar keratoderma (H02263)
  Olmsted syndrome (H02517)

Functional classification:
  KEGG Orthology (KO) > Brite Hierarchies > Protein families: signaling and cellular processes > Ion channels
  Ion channels > Voltage-gated cation channels > Transient receptor potential channel (TRP)

The ortholog described above: transient receptor potential cation channel subfamily V member 3
KEGG ortholog K04972
Symbol: TRPV3

Genes in model organisms:
  Homo sapiens (human): TRPV3
  Mus musculus (house mouse): Trpv3
  Rattus norvegicus (rat): Trpv3

Cross-references:
  GO: 0005262
  TC: 1.A.4.2.9

References:
  Xu H et al. TRPV3 is a calcium-permeable temperature-sensitive cation channel. Nature 418:181-6 (2002) PMID:12077604
